MNXR168892: dihydroceramide fatty acyl 2-hydroxylase

Reaction: 2 Fe(II)-[cytochrome b5] (MNXM1090125) + an N-(1,2-saturated acyl)sphinganine (MNXM147008) + O2 (MNXM735438) = 2 Fe(III)-[cytochrome b5] (MNXM1090126) + an N-[(2'R)-hydroxyacyl]sphinganine (MNXM728967) + H2O (WATER)
Not balanced or not checked.
Compounds:
- Fe(II)-[cytochrome b5] (MNXM1090125; rheaG:10438)
- an N-(1,2-saturated acyl)sphinganine (MNXM147008; chebi:86265), C20H40NO3*, charge 0, SMILES [*]CC(=O)N[C@@H](CO)[C@H](O)CCCCCCCCCCCCCCC
- O2 (MNXM735438; chebi:15379), O2, charge 0, SMILES O=O
- Fe(III)-[cytochrome b5] (MNXM1090126; rheaG:10439)
- an N-[(2'R)-hydroxyacyl]sphinganine (MNXM728967; chebi:86266), C20H40NO4*, charge 0, SMILES [*][C@@H](O)C(=O)N[C@@H](CO)[C@H](O)CCCCCCCCCCCCCCC
- H2O (WATER; mnx:WATER), H2O, charge 0, SMILES [H]O[H]
EC numbers: 1.14.18.7 (dihydroceramide fatty acyl 2-hydroxylase)

The same reaction in each source database:
- Rhea 46512: an N-(1,2-saturated acyl)sphinganine + 2 Fe(II)-[cytochrome b5] + O2 + 2 H(+) = an N-[(2'R)-hydroxyacyl]sphinganine + 2 Fe(III)-[cytochrome b5] + H2O
